ATP11A-AS1 (Homo sapiens): relations recorded in Comparative Toxicogenomics Database

ATP11A-AS1 is affected by Lactic Acid [PMID 30851411].